# 3-[(3aS,4S,5R,7aS)-5-Hydroxy-7a-methyl-1-oxooctahydro-1H-inden-4-yl]propanoyl-CoA + Acceptor <=> (2E)-3-[(3aS,4S,5R,7aS)-5-Hydroxy-7a-methyl-1-oxooctahydro-1H-inden-4-yl]prop-2-enoyl-CoA + Reduced acceptor
KEGG reaction R13476

Equation
3-[(3aS,4S,5R,7aS)-5-Hydroxy-7a-methyl-1-oxooctahydro-1H-inden-4-yl]propanoyl-CoA + Acceptor <=> (2E)-3-[(3aS,4S,5R,7aS)-5-Hydroxy-7a-methyl-1-oxooctahydro-1H-inden-4-yl]prop-2-enoyl-CoA + Reduced acceptor

Compounds
* Acceptor (C00028)
* Reduced acceptor (C00030)
* 3-[(3aS,4S,5R,7aS)-5-Hydroxy-7a-methyl-1-oxooctahydro-1H-inden-4-yl]propanoyl-CoA (C23003)
* (2E)-3-[(3aS,4S,5R,7aS)-5-Hydroxy-7a-methyl-1-oxooctahydro-1H-inden-4-yl]prop-2-enoyl-CoA (C23004, C34H52N7O19P3S)

Substrate-product pairs
* 3-[(3aS,4S,5R,7aS)-5-Hydroxy-7a-methyl-1-oxooctahydro-1H-inden-4-yl]propanoyl-CoA / (2E)-3-[(3aS,4S,5R,7aS)-5-Hydroxy-7a-methyl-1-oxooctahydro-1H-inden-4-yl]prop-2-enoyl-CoA (RC01944)

Pathways
* Steroid degradation (map00984)

Enzymes
* (EC 1.3.99.-)

Orthologs
* 5OH-HIP-CoA dehydrogenase (scdC1, fadE33, K28221)
* 5OH-HIP-CoA dehydrogenase (scdC2, fadE30, K28222)

Comment
* 5OH-HIP-CoA dehydrogenase

References
* Horinouchi M et al. Steroid Degradation in Comamonas testosteroni TA441: Identification of the Entire  beta-Oxidation Cycle of the Cleaved B Ring. Appl Environ Microbiol 85 (2019) PMID:31375491
